Organism: Mus musculus
Source: MitoCarta3.0 (Rath et al. 2021, PMID:33174596)

Members (6):
- Timm23 (translocase of inner mitochondrial membrane 23): (inner membrane)
- Timm17a (translocase of inner mitochondrial membrane 17a): (inner membrane)
- Timm21 (translocase of inner mitochondrial membrane 21): (inner membrane)
- Romo1 (reactive oxygen species modulator 1): (inner membrane)
- Timm50 (translocase of inner mitochondrial membrane 50): (inner membrane)
- Timm17b (translocase of inner mitochondrial membrane 17b): (inner membrane)

Mitochondrial pathway: TIM23 presequence pathway
Parent terms: is a Protein import and sorting
